Recon3D: Heparan sulfate degradation
Organism: Homo sapiens
27 reactions and 6 genes.

- H2O + Heparan sulfate proteoglycan => Protein-linked serine residue (glycosaminoglycan attachment site) + Heparan sulfate, free chain in the lysosome. Heparan sulfate proteoglycan protease, lysosome (endosome), no gene assigned. MetaNetX MNXR100738.
- H2O + Heparan sulfate, free chain <=> H+ + Heparan sulfate, degradation product 1 + Sulfate in the lysosome. N-acetylglucosamine-6-sulfatase, lysosomal, encoded by GNS. MetaNetX MNXR104219.
- H2O + Heparan sulfate, degradation product 1 => H+ + Heparan sulfate, degradation product 2 + Sulfate in the lysosome. Heparan-N-sulfatase, lysosomal, encoded by SGSH. MetaNetX MNXR100705.
- Acetyl-CoA [cytosol] + Heparan sulfate, degradation product 2 [lysosome] => Coenzyme A [cytosol] + H+ [lysosome] + Heparan sulfate, degradation product 3 [lysosome]. Heparan-glucosaminide N-acetyltransferase, lysosomal, no gene assigned. MetaNetX MNXR100709.
- H2O + Heparan sulfate, degradation product 3 => N-Acetyl-D-glucosamine + Heparan sulfate, degradation product 4 in the lysosome. Alpha-N-acetylglucosaminidase, lysosomal, encoded by NAGLU. MetaNetX MNXR100189.
- H2O + Heparan sulfate, degradation product 4 => Heparan sulfate, degradation product 5 + L-Iduronate in the lysosome. Alpha-L-iduronidase, lysosomal, encoded by IDUA. MetaNetX MNXR100797.
- H2O + Heparan sulfate, degradation product 5 <=> H+ + Heparan sulfate, degradation product 6 + Sulfate in the lysosome. N-acetylglucosamine-6-sulfatase, lysosomal, encoded by GNS. MetaNetX MNXR104227.
- H2O + Heparan sulfate, degradation product 6 => H+ + Heparan sulfate, degradation product 7 + Sulfate in the lysosome. Heparan-N-sulfatase, lysosomal, encoded by SGSH. MetaNetX MNXR100706.
- Acetyl-CoA [cytosol] + Heparan sulfate, degradation product 7 [lysosome] => Coenzyme A [cytosol] + H+ [lysosome] + Heparan sulfate, degradation product 8 [lysosome]. Heparan-glucosaminide N-acetyltransferase, lysosomal, no gene assigned. MetaNetX MNXR100710.
- H2O + Heparan sulfate, degradation product 8 => N-Acetyl-D-glucosamine + Heparan sulfate, degradation product 9 in the lysosome. Alpha-N-acetylglucosaminidase, lysosomal, encoded by NAGLU. MetaNetX MNXR100190.
- H2O + Heparan sulfate, degradation product 9 => D-Glucuronate + Heparan sulfate, degradation product 10 in the lysosome. Beta-glucuronidase, lysosomal, encoded by GUSB. MetaNetX MNXR100156.
- H2O + Heparan sulfate, degradation product 10 <=> H+ + Heparan sulfate, degradation product 11 + Sulfate in the lysosome. N-acetylglucosamine-3-sulfatase, lysosomal, no gene assigned. MetaNetX MNXR104168.
- H2O + Heparan sulfate, degradation product 11 <=> H+ + Heparan sulfate, degradation product 12 + Sulfate in the lysosome. N-acetylglucosamine-6-sulfatase, lysosomal, encoded by GNS. MetaNetX MNXR104228.
- H2O + Heparan sulfate, degradation product 12 => H+ + Heparan sulfate, degradation product 13 + Sulfate in the lysosome. Heparan-N-sulfatase, lysosomal, encoded by SGSH. MetaNetX MNXR100707.
- Acetyl-CoA [cytosol] + Heparan sulfate, degradation product 13 [lysosome] => Coenzyme A [cytosol] + H+ [lysosome] + Heparan sulfate, degradation product 14 [lysosome]. Heparan-glucosaminide N-acetyltransferase, lysosomal, no gene assigned. MetaNetX MNXR100711.
- H2O + Heparan sulfate, degradation product 14 => N-Acetyl-D-glucosamine + Heparan sulfate, degradation product 15 in the lysosome. Alpha-N-acetylglucosaminidase, lysosomal, encoded by NAGLU. MetaNetX MNXR100191.
- H2O + Heparan sulfate, degradation product 15 => H+ + Heparan sulfate, degradation product 16 + Sulfate in the lysosome. Iduronate-2-sulfatase, lysosomal, encoded by IDS or IDS. MetaNetX MNXR104159.
- H2O + Heparan sulfate, degradation product 16 => Heparan sulfate, degradation product 17 + L-Iduronate in the lysosome. Alpha-L-iduronidase, lysosomal, encoded by IDUA. MetaNetX MNXR100798.
- H2O + Heparan sulfate, degradation product 17 <=> H+ + Heparan sulfate, degradation product 18 + Sulfate in the lysosome. N-acetylglucosamine-3-sulfatase, lysosomal, no gene assigned. MetaNetX MNXR104169.
- H2O + Heparan sulfate, degradation product 18 => H+ + Heparan sulfate, degradation product 19 + Sulfate in the lysosome. Heparan-N-sulfatase, lysosomal, encoded by SGSH. MetaNetX MNXR100708.
- Acetyl-CoA [cytosol] + Heparan sulfate, degradation product 19 [lysosome] => Coenzyme A [cytosol] + H+ [lysosome] + Heparan sulfate, degradation product 20 [lysosome]. Heparan-glucosaminide N-acetyltransferase, lysosomal, no gene assigned. MetaNetX MNXR100712.
- H2O + Heparan sulfate, degradation product 20 => N-Acetyl-D-glucosamine + Heparan sulfate, degradation product 21 in the lysosome. Alpha-N-acetylglucosaminidase, lysosomal, encoded by NAGLU. MetaNetX MNXR100192.
- H2O + Heparan sulfate, degradation product 21 => H+ + Heparan sulfate, degradation product 22 + Sulfate in the lysosome. Iduronate-2-sulfatase, lysosomal, encoded by IDS or IDS. MetaNetX MNXR104160.
- H2O + Heparan sulfate, degradation product 22 => Heparan sulfate, degradation product 23 + L-Iduronate in the lysosome. Alpha-L-iduronidase, lysosomal, encoded by IDUA. MetaNetX MNXR100799.
- H2O + Heparan sulfate, degradation product 23 <=> H+ + Heparan sulfate, degradation product 24 + Sulfate in the lysosome. N-acetylglucosamine-3-sulfatase, lysosomal, no gene assigned. MetaNetX MNXR104170.
- H2O + Heparan sulfate, degradation product 24 => N-Acetyl-D-glucosamine + Heparan sulfate, degradation product 25 in the lysosome. Alpha-N-acetylglucosaminidase, lysosomal, encoded by NAGLU. MetaNetX MNXR100193.
- 3 H2O + Heparan sulfate, degradation product 25 => 2 D-Galactose + D-Glucuronate + D-Xylose in the lysosome. Degradation of proteoglycan linkage region, lysosomal, no gene assigned. MetaNetX MNXR101071.

Genes: NAGLU, SGSH, IDUA, IDS, GNS, GUSB